Organism: Homo sapiens

Regulation collected from pathway and interaction resources:
CD58 (Lymphocyte function-associated antigen 3) activates (majority of sources) or inhibits [this gene product] [BioGRID, CellPhoneDB, CellTalkDB, HINT, HPRD, ICELLNET, KEGG, Lit-BM-17, SPIKE, UniProt, Wang, Wojtowicz2020, connectomeDB2020; PMID 11575926, 30368623, 10380930, 21982860, 1377404, 7525848, 7544396, 16189514, 23602662]
CD48 (CD48 antigen) acts on [this gene product] [Baccin2019, HPRD, ICELLNET, SPIKE, UniProt, connectomeDB2020; PMID 26794910, 12356317, 7691954, 16189514, 18287277, 23470321]
CD59 (CD59 glycoprotein) inhibits [this gene product] [CellTalkDB, Cellinker, HPRD, ICELLNET, LRdb, SPIKE, Wang, connectomeDB2020; PMID 1385156, 1377404, 16189514]
FYN (Tyrosine-protein kinase Fyn) acts on [this gene product] [DOMINO, HPRD, LMPID, PhosphoPoint, SPIKE; PMID 9677430, 12426371, 16713569]
LCK (Tyrosine-protein kinase Lck) acts on [this gene product] [HPRD, PhosphoPoint, SPIKE; PMID 8551220, 16189514, 9677430]
Signalling regulators without a cited paper, each inhibits [this gene product]: CD44 [Wang]
Signalling regulators without a cited paper, each activates [this gene product]: LBR, SGPL1 [Wang]
USF1 (Upstream stimulatory factor 1) induces transcription of [this gene product] [ExTRI, RegNetwork, TRED, TRRUST, DoRothEA confidence A; PMID 12923186, 7929376]
BATF (Basic leucine zipper transcriptional factor ATF-like) induces transcription of [this gene product] [TRRUST, DoRothEA confidence D; PMID 22592317]
ESR1 (Estrogen receptor) regulates transcription of [this gene product] [HTRIdb; PMID 18414489]
FOXP3 (Forkhead box protein P3) regulates transcription of [this gene product] [HTRIdb; PMID 20554955]
MYC (Myc proto-oncogene protein) regulates transcription of [this gene product] [HTRIdb; PMID 18414489]
RUNX1 (Runt-related transcription factor 1) induces transcription of [this gene product] [PAZAR, Pavlidis2021, DoRothEA confidence D; PMID 20385820]
TCFL5 (Transcription factor-like 5 protein) represses transcription of [this gene product] [DoRothEA-A, GOA, HTRI, HTRIdb, TRRUST, DoRothEA confidence A; PMID 12923186]
USF2 (Upstream stimulatory factor 2) induces transcription of [this gene product] [RegNetwork, TRED, TRRUST, DoRothEA confidence A; PMID 7929376]
Binding partners, no direction known: CD247 [HPRD, SPIKE; PMID 16049493, 8977276, 16189514]; CD2AP [DOMINO, ELM, HINT, HPRD, IntAct, LMPID, Lit-BM-17, SPIKE, Wang; PMID 9741631, 12690097, 17020880, 23663663, 12618476]; CD2BP2 [DOMINO, ELM, HINT, HPRD, IntAct, LMPID, Lit-BM-17, SPIKE; PMID 10404223, 12426371, 15105431, 16000308, 9843987, 9741631, 16189514]; CD4 [HPRD, SPIKE; PMID 7539755, 16189514]; GIGYF2 [DOMINO, SPIKE; PMID 16120600]; LGALS1 [HPRD, InnateDB, SPIKE; PMID 10642604, 16189514]; PSTPIP1 [DOMINO, HINT, HPRD, IntAct, Lit-BM-17, NetPath, SPIKE, Wang; PMID 9857189, 11971877, 12530983, 16189514]; SH3KBP1 [ELM, HINT, HPRD, IntAct, LMPID, Lit-BM-17, SPIKE; PMID 12690097, 17020880, 23663663, 12618476, 9857189, 11152963, 12874286, 16189514]

Intercellular roles and location: adhesion, cell adhesion, cell surface, cell surface ligand, extracellular, intracellular, plasma membrane, plasma membrane transmembrane, receptor, transmembrane, transmembrane predicted
NetPath pathways: T Cell Receptor (TCR)

Target: CD2
Identifier: P06729
Protein name: T-cell surface antigen CD2